1-epi-Valienol 7-phosphate <=> 1-epi-Valienol 1-phosphate
KEGG reaction R11249

Equation:
1-epi-Valienol 7-phosphate <=> 1-epi-Valienol 1-phosphate

Compounds:
  1-epi-Valienol 7-phosphate (C21205, C7H13O8P)
  1-epi-Valienol 1-phosphate (C21209, C7H13O8P)

Substrate-product pairs:
  1-epi-Valienol 7-phosphate / 1-epi-Valienol 1-phosphate (RC00408)

Pathways:
  Acarbose and validamycin biosynthesis (map00525)
  Biosynthesis of secondary metabolites (map01110)

Orthologs:
  putative phosphohexomutase / phosphatase (salP, K20439)

Comment:
  unclear reaction

References:
  Choi WS et al. Genetic organization of the putative salbostatin biosynthetic gene cluster including the 2-epi-5-epi-valiolone synthase gene in Streptomyces albus ATCC 21838. Appl Microbiol Biotechnol 80:637-45 (2008) PMID:18648803
